EC 1.14.14.83: geraniol 8-hydroxylase (BRENDA) (part 1 of 2)
Reaction: geraniol + [reduced NADPH-hemoprotein reductase] + O2 = (6E)-8-hydroxygeraniol + [oxidized NADPH-hemoprotein reductase] + H2O
Class: Oxidoreductases > Acting on paired donors, with incorporation or reduction of molecular oxygen > With reduced flavin or flavoprotein as one donor, and incorporation of one atom of oxygen into the other donor
Synonyms: 10-hydroxygeraniol oxidoreductase, CPR I, Cr10HGO, CYP76B10, CYP76B6, CYP76B6 protein, CYP76F45, EC 1.14.13.152, G10H, G8H, geraniol 10-hydroxylase, geraniol-10-hydroxylase, monoterpene hydroxylase, PgCYP76C9, PgG10H
KEGG pathways: Biosynthesis of secondary metabolites; Monoterpenoid biosynthesis
MetaCyc pathways: nepetalactone biosynthesis; secologanin and strictosidine biosynthesis

Protein in Catharanthus roseus: gene CYP76B6 [Collu 2001]; CYP76B6 (Q8VWZ7) [Sung 2011, Burlat 2004, Huang 2012, Pandey 2016, Liu 2014, Suttipanta 2007, Hoefer 2013, Pan 2012, Cui 2015]; studied in [Meijer 1993, Peebles 2010, Collu 1999, Poutrain 2011, Hallahan 1995, Collu 2002, Madyastha 1976]; two constituents of geraniol 10-hydroxylase, gene CYP76B6 [Oudin 2007]; gene G10h [Wang 2010b]
Natural substrates and products in Catharanthus roseus: geraniol + [reduced NADPH-hemoprotein reductase] + O2 -> 10-hydroxygeraniol + [oxidized NADPH-hemoprotein reductase] + H2O [Collu 2001, Sung 2011, Meijer 1993, Collu 1999, Oudin 2007, Wang 2010b, Cui 2015]; nerol + [reduced NADPH-hemoprotein reductase] + O2 -> 10-hydroxynerol + [oxidized NADPH-hemoprotein reductase] + H2O (cis-isomer of geraniol) [Meijer 1993, Collu 1999, Oudin 2007]; (R,S)-citronellol + [reduced NADPH-hemoprotein reductase] + O2 -> (6E)-8-hydroxycitronellol + [oxidized NADPH-hemoprotein reductase] + H2O [Hallahan 1995]; cis-nerol + [reduced NADPH-hemoprotein reductase] + O2 -> (6E)-8-hydroxynerol + [oxidized NADPH-hemoprotein reductase] + H2O [Hallahan 1995]; geraniol + [reduced NADPH-hemoprotein reductase] + O2 -> (6E)-8-hydroxygeraniol + [oxidized NADPH-hemoprotein reductase] + H2O [Hallahan 1995, Burlat 2004, Collu 2002, Huang 2012, Madyastha 1976]; nerol + [reduced NADPH-hemoprotein reductase] + O2 -> (6E)-8-hydroxynerol + [oxidized NADPH-hemoprotein reductase] + H2O [Madyastha 1976]
Substrates and products in Catharanthus roseus: CrG10H also catalyzed 3'-hydroxylation of the flavanone naringenin to form eriodictyol, a reaction of the flavonoid 3'-hydroxylase. Analysis of the enzyme reactions of the recombinant enzyme with naringenin, apigenin, kaempferol, pcoumaric acid, and ferulic acid, mass spectrometric product analysis, overview [Sung 2011]; geraniol + [reduced NADPH-hemoprotein reductase] + O2 -> 10-hydroxygeraniol + [oxidized NADPH-hemoprotein reductase] + H2O (development and validation of an HPLC detection method for quantification of geraniol and 10-hydroxygeraniol, with separation of geraniol and nerol, overview) [Collu 1999]; (R,S)-citronellol + [reduced NADPH-hemoprotein reductase] + O2 -> (6E)-8-hydroxycitronellol + [oxidized NADPH-hemoprotein reductase] + H2O (product: GC-MS product analysis) [Hallahan 1995]; cis-nerol + [reduced NADPH-hemoprotein reductase] + O2 -> (6E)-8-hydroxynerol + [oxidized NADPH-hemoprotein reductase] + H2O (product: GC-MS product analysis) [Hallahan 1995]; geraniol + [reduced NADPH-hemoprotein reductase] + O2 -> (6E)-8-hydroxygeraniol + [oxidized NADPH-hemoprotein reductase] + H2O (product: GC-MS product analysis) [Hallahan 1995]; geraniol + [reduced NADPH-hemoprotein reductase] + O2 -> (6E)-8-hydroxygeraniol + [oxidized NADPH-hemoprotein reductase] + H2O [Hoefer 2013]; enzyme is a specialized multifunctional enzyme catalyzing two sequential oxidation steps leading to the formation of 8-oxogeraniol from geraniol. The first step, geraniol hydroxylation, is very efficient and fast enough to outcompete geraniol conjugation in plant tissues [Hoefer 2013]
Cofactors in Catharanthus roseus: cytochrome P450 [Collu 2001, Collu 1999, Hallahan 1995, Burlat 2004, Madyastha 1976]; cytochrome P450 (4.72 nmol/mg) [Meijer 1993]; FAD [Meijer 1993, Collu 1999]; NADPH [Cui 2015]
Activators (+) in Catharanthus roseus: dithiothreitol (3fold increase in activity in presence of dithiothreitol) [Madyastha 1976]
Inhibitors (-) in Catharanthus roseus: cantharanthine (feedback inhibition) [Collu 1999]; 4-chloromercuribenzoate (0.1 mM, 17% residual activity) [Madyastha 1976]; CO (inhibition increases with increasing CO concentrations and is almost completely reversed with the aid of a light spurce between 420 and 450 nm) [Madyastha 1976]; iodoacetamide (10 mM, 87% residual activity) [Madyastha 1976]; Metyrapone (0.1 mM, 41% residual activity) [Madyastha 1976]; N-ethylmaleimide (1 mM, 58% residual activity) [Madyastha 1976]
KM in Catharanthus roseus: 0.0158 mM for geraniol (pH 8.0, 30°C, recombinant enzyme) [Sung 2011]; 0.0055 mM for geraniol (pH 7.2, 25°C) [Madyastha 1976]; 0.011 mM for nerol (pH 7.2, 25°C) [Madyastha 1976]
kcat in Catharanthus roseus: 0.131 s-1 for geraniol (pH 8.0, 30°C, recombinant enzyme) [Sung 2011]; 2.8 s-1 for geraniol (pH 7.4, 27°C) [Hoefer 2013]
kcat/KM in Catharanthus roseus: 0.000008 mM-1 s-1 for geraniol (pH 8.0, 30°C, recombinant enzyme) [Sung 2011]
Specific activity in Catharanthus roseus: 8.66 µmol/min/mg (purified enzyme, pH 7.6, temperature not specified in the publication) [Meijer 1993]
Function in Catharanthus roseus: physiological function (geraniol 10-hydroxylase is a cytochrome P450 monooxygenase involved in the biosynthesis of iridoid monoterpenoids and several classes of monoterpenoid alkaloids found in a diverse range of plant species. G10H plays a key regulatory role in terpenoid indole alkaloid biosynthesis) [Collu 2001]; metabolism (G10H catalyzes the first committed step of the biosynthetic pathway of strictosidine and other terpenoid indole alkaloids, overview) [Sung 2011]; geraniol 10-hydroxylase is a cytochrome P450 monooxygenase [Meijer 1993]; metabolism (the enzyme is part of the terpenoid indole alkaloid pathway) [Peebles 2010]; the individual overexpression of the terpenoid genes 1-deoxy-D-xylulose synthase, DXS, and G10H resulted in mixed results in regards to the accumulation of terpenoid indole alkaloid metabolite pools [Peebles 2010]; physiological function (the cytochrome P450 enzyme geraniol 10-hydroxylase plays an important role in the biosynthesis of pharmaceutically important alkaloids in Catharanthus roseus) [Collu 1999]; metabolism (the enzyme is one of the key enzymes of the biosynthesis of monoterpene indole alkaloids that originate from the coupling of the indole and the iridoid pathways. Overview of metabolic pathways leading to the biosynthesis of monoterpene indole alkaloids and their metabolic regulation) [Oudin 2007]; geraniol 10-hydroxylase is a cytochrome P450 monooxygenase. It consists of a reductase and a monooxygenase. The cytochrome P450 reductase, EC 1.6.2.4, is a membrane-bound flavoprotein, which transfers electrons from NADPH to the cytochrome P450 monooxygenase, CPR requires the cofactors FMN, FAD and NADPH [Oudin 2007]; metabolism (G10H catalyses an early step of the biosynthesis of the monoterpene precursor of monoterpene indole alkaloids) [Poutrain 2011]; metabolism (the enzyme is involved in the monoterpene indole alkaloids, regulation of the enzyme activity involves two distinct calmodulin isoforms, CAM1 and CAM2, overview) [Poutrain 2011]; the calmodulins CAM1 and CAM2 are required for monoterpene indole alkaloid biosynthesis in Catharanthus roseus cells by acting on regulation of expression of genes encoding enzymes that catalyse early steps of monoterpene indole alkaloid biosynthesis, such as 1-deoxy-D-xylulose 5-phosphate reductoisomerase and geraniol 10-hydroxylase, overview. CAM regulation by Ca2+, overview [Poutrain 2011]; metabolism (the enzyme is involved in the monoterpene indole alkaloids) [Wang 2010b]
Function in Catharanthus roseus: the transcription level of gene g10h is altered by treatment with Agrobacterium tumefaciens for induction of hariry root growth in second metabolite production, expression analysis, overview [Wang 2010b]; evolution (the enzyme is a cyt P450 monoterpene hydroxylase and belongs to the cytochrome-P450 monooxygenase family) [Hallahan 1995]; metabolism (the enzyme is involved in the biosynthesis of iridiod monoterpenoids) [Hallahan 1995]; physiological function (the enzyme is involved in the biosynthesis of iridiod monoterpenoids, which are important in plant defense systems against herbivores) [Hallahan 1995]; evolution (the enzyme belongs to the cytochrome-P450 monooxygenase family) [Burlat 2004, Collu 2002, Huang 2012]; metabolism (the enzyme is catalyzing the first commited step to iridoid monoterpene biosynthesis and is involved in monoterpene indole alkaloid biosynthesis in specialized cells of the laticifer-idioblast system, overview) [Burlat 2004]; physiological function (the enzyme is catalyzing the first commited step to iridoid monoterpene biosynthesis and is involved in monoterpene indole alkaloid biosynthesis in specialized cells of the laticifer-idioblast system, overview) [Burlat 2004]; metabolism (the enzyme is involved in the 2-C-methyl-D-erythritol-4-phosphate/terpenoid metabolic pathway part of the iridoid pathway, overview. Induction of G10H is a requirement, but not the only, necessary to produce other terpenoid indole alkaloids than strictosidine) [Collu 2002]; metabolism (the enzyme is involved in the biosynthesis of secologanin from geraniol, overview) [Huang 2012]; metabolism (the enzyme is involved in terpenoid indole alkaloid (TIA) biosynthetic pathway) [Pandey 2016]; metabolism (the enzyme is involved in biosynthesis of terpenoid indole alkaloids) [Liu 2014]; physiological function (transient expression in Nicotiana benthamiana leaf leads to formation of 8-hydroxygeraniol and 8-oxogeraniol) [Hoefer 2013]; physiological function (overexpression of G10H alone or coexpression G10H with octadecanoid-derivative responsive Catharanthus AP2-domain gene ORCA3 in transgenic Catharanthus roseus plants. G10H transcripts show a significant increase under G10H and ORCA3 cooverexpression. ORCA3 and G10H overexpression significantly increase the accumulation of strictosidine, vindoline, catharanthine and ajmalicine but have limited effects on anhydrovinblastine and vinblastine levels) [Pan 2012]; metabolism (the enzyme catalyzes the first committed step in the camptothecin biosynthetic pathway and a key regulation point of the campothecin biosynthetic pathway) [Cui 2015]
Function in Catharanthus roseus: physiological function (the enzyme plays an important role in stimulating campothecin accumulation, capothecin has anti-tumor activity) [Cui 2015]
Expression in Catharanthus roseus: up-regulated (the stress hormone methyljasmonate strongly induces G10h gene expression coordinately with other terpenoid indole alkaloid biosynthesis genes in Catharanthus roseus cell culture) [Collu 2001]; down-regulated (G10H is repressed by ketonazole) [Oudin 2007]; up-regulated (various hormones and elicitors upregulate G10H and the monoterpene alkaloid biosynthesis pathways. G10H activity is induced by phenobarbital) [Oudin 2007]; down-regulated (negative transcriptional regulation of geraniol 10-hydroxylase by calmodulin isozymes CAM1 and CAM2, overview) [Poutrain 2011]; the calmodulins CAM1 and CAM2 are required for monoterpene indole alkaloid biosynthesis in Catharanthus roseus cells by acting on regulation of expression of genes encoding enzymes that catalyse early steps of MIA biosynthesis, such as 1-deoxy-D-xylulose 5-phosphate reductoisomerase and geraniol 10-hydroxylase [Poutrain 2011]; the transcription level of gene g10h is increased 15 to 130fold by integration of T-DNA in host plant genome from root inducing Ri plasmid of Agrobacterium rhizogenes for induction of hariry root growth in second metabolite production, expression analysis in root clone CP68. Also the transcription of other genes involved in the monoterpene indole alkaloid biosynthetic pathway is altered, overview [Wang 2010b]; up-regulated (effect of differential T-DNA transfer on transcript accumulation of MIA biosynthetic pathway genes, expression of gene g10h is 15 to 130fold increased, overview) [Wang 2010b]; up-regulated (alkaloid induction medium induces the enzyme, overview) [Collu 2002]; up-regulated (upregulated in plants inoculated with endophytes) [Pandey 2016]; up-regulated (artemisinic acid is able to upregulate the transcriptions of geraniol 10-hydroxylase) [Liu 2014]; expression is induced by fungal elicitor and methyl jasmonate (up-regulated) [Suttipanta 2007]
Localisation in Catharanthus roseus: membrane [Collu 2001, Sung 2011, Meijer 1993, Collu 1999, Collu 2002, Madyastha 1976]; microsome [Hallahan 1995]
Source tissue in Catharanthus roseus: leaf [Sung 2011, Hallahan 1995, Burlat 2004, Suttipanta 2007]; cell suspension culture [Meijer 1993]; hairy root [Peebles 2010, Wang 2010b]; cell culture (cell line C20D) [Poutrain 2011]; seedling [Poutrain 2011]; hairy root (expression analysis of G10H and other enzyme of the monoterpene indole alkaloid biosynthesis pathway, overview) [Wang 2010b]; aerial tissue (young) [Burlat 2004]; the enzyme is expressed in almost all tissues, except for flower and fruit, in situ RNA tissue hybridization, overview. Tissue localization of the enzyme and related primary metabolic pathways, overview [Burlat 2004]; phloem (parenchym) [Burlat 2004]; phloem parenchyma cell [Burlat 2004]; stem [Burlat 2004]; 58CrPM cell [Collu 2002]; cell culture (G10H activity is correlated to the ability of the cells to accumulate terpenoid indole alkaloids. Alkaloid induction medium induces the enzyme, overview) [Collu 2002]; cell suspension culture (from leaf) [Liu 2014]; leaf (suspension-cultured cell from leaf) [Liu 2014]; seedling (etiolated seedling) [Madyastha 1976]; no expression in hypocotyls, root cap and older developing areas of the root [Suttipanta 2007]; root tip actively growing cells around the root tip [Suttipanta 2007]
Variants in Catharanthus roseus: co-overexpression of G10H with the 1-deoxy-D-xylulose synthase, DXS, from Arabidopsis thaliana causes a significant increase in ajmalicine by 16%, lochnericine by 31% and tabersonine by 13%. To increase the flux toward vinblastine and vincristine, a multiple genes within the pathway need to be overexpressed, terpenoid indole alkaloid profile, overview [Peebles 2010]; construction of hairy root lines with inducible overexpression of 1-deoxy-D-xylulose synthase, DXS, or geraniol-10-hydroxylase, G10H [Peebles 2010]; effect of differential T-DNA transfer on transcript accumulation of MIA biosynthetic pathway genes, expression of gene g10h is 15 to 130fold increased, overview [Wang 2010b]; microsomes isolated from insect cells co-expressing Nothapodytes foetida NfCPR2 and Catharanthus roseus geraniol 10-hydroxylase show enhanced the production of eriodictyol from naringenin approximately 11fold relative to control G10H-only insect cells, indicating the supportive role of NfCPR2 for G10H activity in insect cells. Addition of FAD and FMN up to 0.01 mM does not increase the supportive function of the NfCPR2 for G10H activity [Huang 2012]; overexpression of individual geraniol 10-hydroxylase, G10H (G lines), significantly improves camptothecin (CPT) production with respect to non-transgenic hairy root cultures (NC line) and single strictosidine synthase (STR, EC 4.3.3.2) overexpressing lines (S lines), indicating that G10H plays a more important role in stimulating CPT accumulation than STR in Ophiorrhiza pumila. Co-overexpression of G10H and STR genes (SG Lines) causes a 56% increase on the yields of CPT compared to NC line and single gene transgenic lines, show that simultaneous introduction of G10H and STR can produce a synergistic effect on CPT biosynthesis in Ophiorrhiza pumila. camptothecin accumulates in the hairy roots. G10H is a key regulation target gene for metabolic engineering of CPT biosynthetic pathway [Cui 2015]
Subunits in Catharanthus roseus: x * 56300, SDS-PAGE [Collu 2001]; x * 56000, SDS-PAGE [Meijer 1993]
Molecular weight in Catharanthus roseus: 56300 Da (x * 56300, SDS-PAGE) [Collu 2001]; 56000 Da (x * 56000, SDS-PAGE) [Meijer 1993]
pH optimum in Catharanthus roseus: 8 (assay at) [Sung 2011, Huang 2012]; 7.6 (assay at) [Meijer 1993, Collu 1999]
Temperature optimum in Catharanthus roseus: 30 °C (assay at) [Sung 2011, Collu 1999, Huang 2012]
pI in Catharanthus roseus: 8.7 (isoelectric focusing) [Collu 2001]
Crystal structure in Catharanthus roseus: homology modeling. The geraniol molecule is positioned close to protoporphyrin with the double bond C6-C7 parallel to the heme plane [Hoefer 2013]
Cloning in Catharanthus roseus: cloning from a lambda-ZAPII library, recombinant expression in Saccharomyces cerevisiae strain YPH500 or in enzyme-deficient Catharathus roseus cell line MP183L, complementation [Collu 2001]; co-expression of G10H with the NADPH-cytochrome P450 reductase from Arabidopsis thaliana in Spodoptera frugiperda Sf9 cell microsomes using the baculovirus transfection method, quantitative expression analysis [Sung 2011]; overexpression in Catharanthus roseus hairy roots via Agrobacterium rhizogenes 15834 transfection system, co-expression with the 1-deoxy-D-xylulose synthase, DXS, from Arabidopsis thaliana [Peebles 2010]; gene g10h, quantitative real-time PCR expression analysis [Wang 2010b]; expression in Spodoptera frugiperda SF9 cells, co-expression with NADPH:cytochrome P450 reductase NfCPR2 from Nothapodytes foetida and CPR2 from Arabidopsis thaliana [Huang 2012]; expression in Saccharomyces cerevisiae [Hoefer 2013]; co-overexpression of geraniol-10-hydroxylase and strictosidine synthase in Ophiorrhiza pumila [Cui 2015]; gene CrG10H, recombinant expression in transgenic Ophiorrhiza pumila hairy roots using Agrobacterium rhizogenes strain C58C1 for transfection [Cui 2015]
Purification in Catharanthus roseus: native enzyme about 12fold from membranes by anion exchange and omega-amino octyl agarose chromatography, followed by hydophobic interaction chromatography to homogeneity [Collu 2001]; native cholate-solubilized G10H about 8.3fold from suspension cell membranes by anion exchange and hydroxyapatite chromatography, and 2-aminooctyl agarose and a second step of hydrophobic interaction chromatography to homogeneity. Separation from the NADPH-cytochrome P-450 reductase, EC 1.6.2.4 [Meijer 1993]; solubilization by treatment with sodium cholate, Renex-30, or Lubrol-WX [Madyastha 1976]
Renaturation in Catharanthus roseus: reconstitution of the purified enzyme by addition of NADPH-cytochrome P-450 reductase, EC 1.6.2.4, and lipid extract [Meijer 1993]
Application in Catharanthus roseus: synthesis (artemisinic acid can be used as a promising elicitor, especially for the production of therapeutically important indole alkaloids) [Liu 2014]; drug development (co-overexpression of geraniol-10-hydroxylase and strictosidine synthase improves anti-cancer drug camptothecin accumulation in Ophiorrhiza pumila) [Cui 2015]; pharmacology (co-overexpression of geraniol-10-hydroxylase and strictosidine synthase improves anti-cancer drug camptothecin accumulation in Ophiorrhiza pumila) [Cui 2015]; synthesis (introduction of genes encoding strictosidine synthase (STR) and geraniol 8-hydroxylase (G10H), into Ophiorrhiza pumila hairy roots. Overexpression of individual G10H significantly improves camptothecin prdouction. Cooverexpression of G10H and STR genes causes a 56% increase on the yields of camptothecin. Camptothecin extracted from different lines shows similar anti-tumor activity) [Cui 2015]
Names used in Catharanthus roseus: CYP76B6 [Collu 2001, Burlat 2004, Suttipanta 2007]; G10H [Collu 2001, Sung 2011, Meijer 1993, Peebles 2010, Collu 1999, Oudin 2007, Poutrain 2011, Wang 2010b, Hallahan 1995, Burlat 2004, Collu 2002, Huang 2012, Pandey 2016, Liu 2014, Suttipanta 2007, Pan 2012, Cui 2015]; monoterpene hydroxylase [Meijer 1993]; geraniol-10-hydroxylase [Peebles 2010]; CYP76B6 protein [Oudin 2007]; CYP76B10 [Wang 2010b]; geraniol 10-hydroxylase [Hallahan 1995, Burlat 2004, Collu 2002, Huang 2012, Liu 2014, Cui 2015]; CYP76B6 (UniProt) [Cui 2015]

Protein in Croton stellatopilosus: A0A0A7DLM4, A0A0A8KYK4 (A0A0A8KYK4: cf. EC 1.6.2.4) [Sintupachee 2015]
Natural substrates and products in Croton stellatopilosus: geraniol + [reduced NADPH-hemoprotein reductase] + O2 -> (6E)-8-hydroxygeraniol + [oxidized NADPH-hemoprotein reductase] + H2O [Sintupachee 2015]; geranylgeraniol + [reduced NADPH-hemoprotein reductase] + O2 -> 18-hydroxygeranylgeraniol + [oxidized NADPH-hemoprotein reductase] + H2O [Sintupachee 2015]
Substrates and products in Croton stellatopilosus: farnesol + [reduced NADPH-hemoprotein reductase] + O2 -> 12-hydroxyfarnesol + [oxidized NADPH-hemoprotein reductase] + H2O [Sintupachee 2015]; geranylgeraniol + [reduced NADPH-hemoprotein reductase] + O2 -> 16-hydroxygeranylgeraniol + [oxidized NADPH-hemoprotein reductase] + H2O [Sintupachee 2015]
Cofactors in Croton stellatopilosus: cytochrome P450 (a cytochrome P450 monooxygenase) [Sintupachee 2015]; cytochrome P450 (an NADPH-cytochrome P450 reductase) [Sintupachee 2015]; FAD [Sintupachee 2015]; FMN [Sintupachee 2015]; heme [Sintupachee 2015]; NADPH (an NADPH-cytochrome P450 reductase) [Sintupachee 2015]
Function in Croton stellatopilosus: evolution (enzyme CsCPR I belongs to Class I of dicotyledonous CPRs) [Sintupachee 2015]; evolution (enzyme CYP76F45 belongs to the CYP76 family of dicotyledonous CPR class I) [Sintupachee 2015]; the enzyme contains specific oxygen- and heme-binding sites [Sintupachee 2015]; the enzyme contains two FMN-, FAD-, and NADPH-binding sites and one P450-binding site [Sintupachee 2015]; physiological function (enzymes CYP97C27 and CPR I function as the enzyme geraniol-8-hydroxylase (G8H), which is likely to be involved in the biosynthesis of the indole alkaloid 19-E-vallesamine in Croton stellatopilosus) [Sintupachee 2015]
Localisation in Croton stellatopilosus: membrane (membrane-bound) [Sintupachee 2015]
Source tissue in Croton stellatopilosus: leaf [Sintupachee 2015]
Subunits in Croton stellatopilosus: x * 56700, about, sequence calculation [Sintupachee 2015]; x * 56700, calculated, Cyp76F45 [Sintupachee 2015]; x * 78700, about, sequence calculation, x * 96000, recombinant His-tagged enzyme, SDS-PAGE [Sintupachee 2015]
pI in Croton stellatopilosus: 5.27 (sequence calculation) [Sintupachee 2015]; 8.6 (calculated, Cyp76F45) [Sintupachee 2015]; 8.63 (sequence calculation) [Sintupachee 2015]
Cloning in Croton stellatopilosus: gene CsCPR I, DNA and amino acid sequence determination and analysis, sequence comparisons, phylogenetic analysis and tree, recombinant expression of N-terminally His-tagged enzyme in Escherichia coli strain BL21(DE3). Only simultaneous incubation of the membrane-bound enzymes CsCYP76F45 and CsCPR I with the substrate geraniol and the coenzyme NADPH allows 8-hydroxygeraniol formation [Sintupachee 2015]; gene CYP76F45, DNA and amino acid sequence determination and analysis, sequence comparisons, phylogenetic analysis and tree, recombinant expression of N-terminally His-tagged enzyme in Escherichia coli strain BL21(DE3). Only simultaneous incubation of the membrane-bound enzymes CsCYP76F45 and CsCPR I with the substrate geraniol and the coenzyme NADPH allows 8-hydroxygeraniol formation [Sintupachee 2015]
Names used in Croton stellatopilosus: CPR I [Sintupachee 2015]; CYP76F45 [Sintupachee 2015]; G8H [Sintupachee 2015]

Protein in Swertia mussotii: CYP76B10 (D1MI46) (CYP76B10 (D1MI46): gene CYP76B10) [Wang 2010a]
Natural substrates and products in Swertia mussotii: geraniol + [reduced NADPH-hemoprotein reductase] + O2 -> 10-hydroxygeraniol + [oxidized NADPH-hemoprotein reductase] + H2O [Wang 2010a]; CYP76B10 is involved in production of swertiamarin [Wang 2010a]
Substrates and products in Swertia mussotii: geraniol + [reduced NADPH-hemoprotein reductase] + O2 -> 10-hydroxygeraniol + [oxidized NADPH-hemoprotein reductase] + H2O (product: mass spectrometrical product analysis) [Wang 2010a]
Cofactors in Swertia mussotii: cytochrome P450 [Wang 2010a]
Function in Swertia mussotii: metabolism (G10H plays a role in the iridoid monoterpene and indole alkaloid biosynthesis) [Wang 2010a]; metabolism (the enzyme plays an important role in the iridoid monoterpenoid and the indole alkaloid biosynthesis, overview) [Wang 2010a]; geraniol 10-hydroxylase is a cytochrome P450 monooxygenase [Wang 2010a]; physiological function (G10H hydroxylates geraniol and is involved in biosynthesis of swertiamarin via the iridoid pathway and of strictosidine via the indole pathway, overview, induced by methyljasmonate) [Wang 2010a]
Expression in Swertia mussotii: up-regulated (G10H expression, recombinant in Escherichia coli, is upregulated by methyljasmonate 6-36 h after treatment) [Wang 2010a]; up-regulated (methyljasmonate induces CYP76B10 expression) [Wang 2010a]
Localisation in Swertia mussotii: membrane [Wang 2010a]
Source tissue in Swertia mussotii: leaf (high expression level) [Wang 2010a]; root [Wang 2010a]; stem [Wang 2010a]
Subunits in Swertia mussotii: x * 55500, about, sequence calculation [Wang 2010a]; x * 55500, recombinant G10H, SDS-PAGE [Wang 2010a]
Molecular weight in Swertia mussotii: 55500 Da (x * 55500, about, sequence calculation) [Wang 2010a]; 55500 Da (x * 55500, recombinant G10H, SDS-PAGE) [Wang 2010a]
Cloning in Swertia mussotii: gene CYP76B10, DNA and amino acid sequence determination and analysis, semi-quantitative RT-PCR expression analysis, sequence comparison and phylogenetic tree, expression in Pichia pastoris and in Escherichia coli [Wang 2010a]; SmG10H, DNA and amno acid sequence determination and analysis, sequence comparisons and phylogenetic tree, semiquantitative RT-PCR expression analysis, recombinant expression in Escherichia coli strain BL21 and in Pichia pastoris [Wang 2010a]
Names used in Swertia mussotii: CYP76B10 [Wang 2010a]; CYP76B10 (the enzyme belongs to the CYP76 family of enzymes) [Wang 2010a]; G10H [Wang 2010a]

References:
[Wang 2010a] Wang, J.; Liu, Y.; Cai, Y.; Zhang, F.; Xia, G.; Xiang, F. Cloning and functional analysis of geraniol 10-hydroxylase, a cytochrome P450 from Swertia mussotii Franch (2010), Biosci. Biotechnol. Biochem., 74, 1583-1590.
[Collu 2001] Collu, G.; Unver, N.; Peltenburg-Looman, A.M.G.; van der Heijden, R.; Verpoorte, R.; Memelink, J. Geraniol 10-hydroxylase, a cytochrome P450 enzyme involved in terpenoid indole alkaloid biosynthesis (2001), FEBS Lett., 508, 215-220.
[Sung 2011] Sung, P.-H.; Huang, F.-C.; Do, Y.-Y.; Huang, P.-L.; J. Agric. Food Chem. 59, 4637-4643 (2011) Functional expression of geraniol 10-hydroxylase reveals its dual function in the biosynthesis of terpenoid and phenylpropanoid
[Meijer 1993] Meijer, A.H.; De Waal, A.; Verpoorte, R. Purification of the cytochrome P-450 enzyme geraniol 10-hydroxylase from cell cultures of Catharanthus roseus (1993), J. Chromatogr. A, 635, 237-249.
[Peebles 2010] Peebles, C.A.; Sander, G.W.; Hughes, E.H.; Peacock, R.; Shanks, J.V.; San, K.Y. The expression of 1-deoxy-d-xylulose synthase and geraniol-10-hydroxylase or anthranilate synthase increases terpenoid indole alkaloid accumulation in Catharanthus roseus hairy roots (2010), Metab. Eng., 13, 234-240.
[Collu 1999] Collu, G.; Bink, H.H.J.; Moreno, P.R.H.; van der Heijden, R.; Verpoorte, R. Determination of the activity of the cytochrome p450 enzyme geraniol 10-hydroxylase in plants by high-performance liquid chromatography (1999), Phytochem. Anal., 10, 314-318.
[Oudin 2007] Oudin, A.; Courtois, M.; Rideau, M.; Clastre, M. The iridoid pathway in Catharanthus roseus alkaloid biosynthesis (2007), Phytochem. Rev., 6, 259-276.
[Poutrain 2011] Poutrain, P.; Guirimand, G.; Mahroug, S.; Burlat, V.; Melin, C.; Ginis, O.; Oudin, A.; Giglioli-Guivarch, N.; Pichon, O.; Courdavault, V. Molecular cloning and characterisation of two calmodulin isoforms of the Madagascar periwinkle Catharanthus roseus (2011), Plant Biol., 13, 36-41.
[Wang 2010b] Wang, C.T.; Liu, H.; Gao, X.S.; Zhang, H.X. Overexpression of G10H and ORCA3 in the hairy roots of Catharanthus roseus improves catharanthine production (2010), Plant Cell Rep., 29, 887-894.
[Hallahan 1995] Hallahan, D.; West, J. Cytochrome P-450 in plant/insect interactions: geraniol 10-hydroxylase and the biosynthesis of iridoid monoterpenoids (1995), Drug Metabol. Drug Interact., 12, 369-382.
[Burlat 2004] Burlat, V.; Oudin, A.; Courtois, M.; Rideau, M.; St-Pierre, B. Co-expression of three MEP pathway genes and geraniol 10-hydroxylase in internal phloem parenchyma of Catharanthus roseus implicates multicellular translocation of intermediates during the biosynthesis of monoterpene indole alkaloids and isoprenoid-derive (2004), Plant J., 38, 131-141.
[Collu 2002] Collu, G.; Garcia, A.; Van der Heijden, R.; Verpoorte, R. Activity of the cytochrome P450 enzyme geraniol 10-hydroxylase and alkaloid production in plant cell cultures (2002), Plant Sci., 162, 165-172.
[Huang 2012] Huang, F.; Sung, P.; Do, Y.; Huang, P. Differential expression and functional characterization of the NADPH cytochrome P450 reductase genes from Nothapodytes foetida (2012), Plant Sci., 190, 16-23.
[Sintupachee 2015] Sintupachee, S.; Promden, W.; Ngamrojanavanich, N.; Sitthithaworn, W.; De-Eknamkul, W. Functional expression of a putative geraniol 8-hydroxylase by reconstitution of bacterially expressed plant CYP76F45 and NADPH-cytochrome P450 reductase CPR I from Croton stellatopilosus Ohba (2015), Phytochemistry, 118, 204-215 .
[Pandey 2016] Pandey, S.S.; Singh, S.; Babu, C.S.; Shanker, K.; Srivastava, N.K.; Shukla, A.K.; Kalra, A. Fungal endophytes of Catharanthus roseus enhance vindoline content by modulating structural and regulatory genes related to terpenoid indole alkaloid biosynthesis (2016), Sci. Rep., 6, 26583 .
[Liu 2014] Liu, J.; Zhu, J.; Tang, L.; Wen, W.; Lv, S.; Yu, R. Enhancement of vindoline and vinblastine production in suspension-cultured cells of Catharanthus roseus by artemisinic acid elicitation (2014), World J. Microbiol. Biotechnol., 30, 175-180 .
[Madyastha 1976] Madyastha, K.M.; Meehan, T.D.; Coscia, C.J. Characterization of a cytochrome P-450 dependent monoterpene hydroxylase from the higher plant Vinca rosea (1976), Biochemistry, 15, 1097-1102 .
[Suttipanta 2007] Suttipanta, N.; Pattanaik, S.; Gunjan, S.; Xie, C.H.; Littleton, J.; Yuan, L. Promoter analysis of the Catharanthus roseus geraniol 10-hydroxylase gene involved in terpenoid indole alkaloid biosynthesis (2007), Biochim. Biophys. Acta, 1769, 139-148 .
[Hoefer 2013] Hoefer, R.; Dong, L.; Andre, F.; Ginglinger, J.F.; Lugan, R.; Gavira, C.; Grec, S.; Lang, G.; Memelink, J.; Van der Krol, S.; Bouwmeester, H.; Werck-Reichhart, D. Geraniol hydroxylase and hydroxygeraniol oxidase activities of the CYP76 family of cytochrome P450 enzymes and potential for engineering the early steps of the (seco)iridoid pathway (2013), Metab. Eng., 20, 221-232 .
[Pan 2012] Pan, Q.; Wang, Q.; Yuan, F.; Xing, S.; Zhao, J.; Choi, Y.H.; Verpoorte, R.; Tian, Y.; Wang, G.; Tang, K. Overexpression of ORCA3 and G10H in Catharanthus roseus plants regulated alkaloid biosynthesis and metabolism revealed by NMR-metabolomics (2012), PLoS ONE, 7, e43038 .
[Cui 2015] Cui, L.; Ni, X.; Ji, Q.; Teng, X.; Yang, Y.; Wu, C.; Zekria, D.; Zhang, D.; Kai, G. Co-overexpression of geraniol-10-hydroxylase and strictosidine synthase improves anti-cancer drug camptothecin accumulation in Ophiorrhiza pumila (2015), Sci. Rep., 5, 8227 .